Betamethasone
Rattus norvegicus, Comparative Toxicogenomics Database, MeSH D001623

Betamethasone results in increased expression of mRNA:
- Aqp4 (PMID 9409467)

Betamethasone results in decreased expression of protein:
- Fshb (PMID 27132128)

Betamethasone results in increased expression of protein:
- Lhb (PMID 27132128)

Interactions in context:
- Betamethasone inhibits the reaction [HSD11B2 protein affects the metabolism of Corticosterone] (PMID 19490994)

Effects on cell and tissue processes:
- Betamethasone affects developmental process involved in reproduction (PMID 29953847)
- Betamethasone affects regulation of heart rate, in Heart, Heart Atria (PMID 28887130)
- Norepinephrine affects the reaction [Betamethasone affects regulation of heart rate], in Heart, Heart Atria (PMID 28887130)
